PLA2G7 (phospholipase A2, group VII (platelet-activating factor acetylhydrolase, plasma))
Signalling relations curated in SPIKE. Organism: Homo sapiens.

Upstream: ATM regulates (effect not stated) PLA2G7 by phosphorylation. Shelly